Validation of spermidine synthase as a drug target in African trypanosomes
Validation of spermidine synthase as a drug target in African trypanosomes. Martin C. Taylor, et al. Biochem J. 2008 Jan 15;409(2):563-569. PMC2427175, F1

In one arm of the pathway, putrescine is synthesized from arginine via ornithine by the enzymes arginase (1) and ODC (2), the latter being the target for the trypanocidal agent DFMO. In the other arm of the pathway, methionine is converted into SAM (S-adenosylmethionine) and on to dcSAM by the activities of SAM synthetase (3) and SAMdc (4) respectively. SpSyn (5) then catalyses the formation of spermidine from putrescine and dcSAM. In trypanosomatids, spermidine is required for biosynthesis of the unique thiol trypanothione.
